Curated chemical-gene interactions, Comparative Toxicogenomics Database (part 2 of 5)
Organism: Ovis aries

- [[Biotin co-treated with Pantothenic Acid co-treated with INS protein co-treated with Dexamethasone co-treated with the compound co-treated with Rosiglitazone] results in increased susceptibility to bisphenol A] which results in decreased expression of COL11A1 mRNA (PMID 35504463)
- [[Biotin co-treated with Pantothenic Acid co-treated with INS protein co-treated with Dexamethasone co-treated with the compound co-treated with Rosiglitazone] results in increased susceptibility to bisphenol A] which results in decreased expression of COL12A1 mRNA (PMID 35504463)
- [[Biotin co-treated with Pantothenic Acid co-treated with INS protein co-treated with Dexamethasone co-treated with the compound co-treated with Rosiglitazone] results in increased susceptibility to bisphenol A] which results in decreased expression of COL18A1 mRNA (PMID 35504463)
- [[Biotin co-treated with Pantothenic Acid co-treated with INS protein co-treated with Dexamethasone co-treated with the compound co-treated with Rosiglitazone] results in increased susceptibility to bisphenol A] which results in decreased expression of COL27A1 mRNA (PMID 35504463)
- [[Biotin co-treated with Pantothenic Acid co-treated with INS protein co-treated with Dexamethasone co-treated with the compound co-treated with Rosiglitazone] results in increased susceptibility to bisphenol A] which results in decreased expression of COL4A1 mRNA (PMID 35504463)
- [[Biotin co-treated with Pantothenic Acid co-treated with INS protein co-treated with Dexamethasone co-treated with the compound co-treated with Rosiglitazone] results in increased susceptibility to bisphenol A] which results in decreased expression of COL4A2 mRNA (PMID 35504463)
- [[Biotin co-treated with Pantothenic Acid co-treated with INS protein co-treated with Dexamethasone co-treated with the compound co-treated with Rosiglitazone] results in increased susceptibility to bisphenol A] which results in decreased expression of COL4A4 mRNA (PMID 35504463)
- [[Biotin co-treated with Pantothenic Acid co-treated with INS protein co-treated with Dexamethasone co-treated with the compound co-treated with Rosiglitazone] results in increased susceptibility to bisphenol A] which results in decreased expression of COL4A6 mRNA (PMID 35504463)
- [[Biotin co-treated with Pantothenic Acid co-treated with INS protein co-treated with Dexamethasone co-treated with the compound co-treated with Rosiglitazone] results in increased susceptibility to bisphenol A] which results in decreased expression of COL7A1 mRNA (PMID 35504463)
- [[Biotin co-treated with Pantothenic Acid co-treated with INS protein co-treated with Dexamethasone co-treated with the compound co-treated with Rosiglitazone] results in increased susceptibility to bisphenol A] which results in increased expression of CORO2B mRNA (PMID 35504463)
- [[Biotin co-treated with Pantothenic Acid co-treated with INS protein co-treated with Dexamethasone co-treated with the compound co-treated with Rosiglitazone] results in increased susceptibility to bisphenol A] which results in decreased expression of COXFA4L2 mRNA (PMID 35504463)
- [[Biotin co-treated with Pantothenic Acid co-treated with INS protein co-treated with Dexamethasone co-treated with the compound co-treated with Rosiglitazone] results in increased susceptibility to bisphenol A] which results in decreased expression of CPQ mRNA (PMID 35504463)
- [[Biotin co-treated with Pantothenic Acid co-treated with INS protein co-treated with Dexamethasone co-treated with the compound co-treated with Rosiglitazone] results in increased susceptibility to bisphenol A] which results in decreased expression of CSNK1G1 mRNA (PMID 35504463)
- [[Biotin co-treated with Pantothenic Acid co-treated with INS protein co-treated with Dexamethasone co-treated with the compound co-treated with Rosiglitazone] results in increased susceptibility to bisphenol A] which results in decreased expression of CTDSPL mRNA (PMID 35504463)
- [[Biotin co-treated with Pantothenic Acid co-treated with INS protein co-treated with Dexamethasone co-treated with the compound co-treated with Rosiglitazone] results in increased susceptibility to bisphenol A] which results in decreased expression of CTHRC1 mRNA (PMID 35504463)
- [[Biotin co-treated with Pantothenic Acid co-treated with INS protein co-treated with Dexamethasone co-treated with the compound co-treated with Rosiglitazone] results in increased susceptibility to bisphenol A] which results in decreased expression of CTSS mRNA (PMID 35504463)
- [[Biotin co-treated with Pantothenic Acid co-treated with INS protein co-treated with Dexamethasone co-treated with the compound co-treated with Rosiglitazone] results in increased susceptibility to bisphenol A] which results in decreased expression of CUBN mRNA (PMID 35504463)
- [[Biotin co-treated with Pantothenic Acid co-treated with INS protein co-treated with Dexamethasone co-treated with the compound co-treated with Rosiglitazone] results in increased susceptibility to bisphenol A] which results in increased expression of CYB5A mRNA (PMID 35504463)
- [[Biotin co-treated with Pantothenic Acid co-treated with INS protein co-treated with Dexamethasone co-treated with the compound co-treated with Rosiglitazone] results in increased susceptibility to bisphenol A] which results in decreased expression of CYP24A1 mRNA (PMID 35504463)
- [[Biotin co-treated with Pantothenic Acid co-treated with INS protein co-treated with Dexamethasone co-treated with the compound co-treated with Rosiglitazone] results in increased susceptibility to bisphenol A] which results in decreased expression of DAB2IP mRNA (PMID 35504463)
- [[Biotin co-treated with Pantothenic Acid co-treated with INS protein co-treated with Dexamethasone co-treated with the compound co-treated with Rosiglitazone] results in increased susceptibility to bisphenol A] which results in decreased expression of DCC mRNA (PMID 35504463)
- [[Biotin co-treated with Pantothenic Acid co-treated with INS protein co-treated with Dexamethasone co-treated with the compound co-treated with Rosiglitazone] results in increased susceptibility to bisphenol A] which results in decreased expression of DDI2 mRNA (PMID 35504463)
- [[Biotin co-treated with Pantothenic Acid co-treated with INS protein co-treated with Dexamethasone co-treated with the compound co-treated with Rosiglitazone] results in increased susceptibility to bisphenol A] which results in decreased expression of DENND1B mRNA (PMID 35504463)
- [[Biotin co-treated with Pantothenic Acid co-treated with INS protein co-treated with Dexamethasone co-treated with the compound co-treated with Rosiglitazone] results in increased susceptibility to bisphenol A] which results in decreased expression of DENND1C mRNA (PMID 35504463)
- [[Biotin co-treated with Pantothenic Acid co-treated with INS protein co-treated with Dexamethasone co-treated with the compound co-treated with Rosiglitazone] results in increased susceptibility to bisphenol A] which results in decreased expression of DENND5B mRNA (PMID 35504463)
- [[Biotin co-treated with Pantothenic Acid co-treated with INS protein co-treated with Dexamethasone co-treated with the compound co-treated with Rosiglitazone] results in increased susceptibility to bisphenol A] which results in decreased expression of DGKE mRNA (PMID 35504463)
- [[Biotin co-treated with Pantothenic Acid co-treated with INS protein co-treated with Dexamethasone co-treated with the compound co-treated with Rosiglitazone] results in increased susceptibility to bisphenol A] which results in decreased expression of DGKH mRNA (PMID 35504463)
- [[Biotin co-treated with Pantothenic Acid co-treated with INS protein co-treated with Dexamethasone co-treated with the compound co-treated with Rosiglitazone] results in increased susceptibility to bisphenol A] which results in decreased expression of DKK3 mRNA (PMID 35504463)
- [[Biotin co-treated with Pantothenic Acid co-treated with INS protein co-treated with Dexamethasone co-treated with the compound co-treated with Rosiglitazone] results in increased susceptibility to bisphenol A] which results in decreased expression of DKKL1 mRNA (PMID 35504463)
- [[Biotin co-treated with Pantothenic Acid co-treated with INS protein co-treated with Dexamethasone co-treated with the compound co-treated with Rosiglitazone] results in increased susceptibility to bisphenol A] which results in decreased expression of DNAAF9 mRNA (PMID 35504463)
- [[Biotin co-treated with Pantothenic Acid co-treated with INS protein co-treated with Dexamethasone co-treated with the compound co-treated with Rosiglitazone] results in increased susceptibility to bisphenol A] which results in decreased expression of DNHD1 mRNA (PMID 35504463)
- [[Biotin co-treated with Pantothenic Acid co-treated with INS protein co-treated with Dexamethasone co-treated with the compound co-treated with Rosiglitazone] results in increased susceptibility to bisphenol A] which results in decreased expression of DOCK5 mRNA (PMID 35504463)
- [[Biotin co-treated with Pantothenic Acid co-treated with INS protein co-treated with Dexamethasone co-treated with the compound co-treated with Rosiglitazone] results in increased susceptibility to bisphenol A] which results in decreased expression of DOCK6 mRNA (PMID 35504463)
- [[Biotin co-treated with Pantothenic Acid co-treated with INS protein co-treated with Dexamethasone co-treated with the compound co-treated with Rosiglitazone] results in increased susceptibility to bisphenol A] which results in decreased expression of DOCK8 mRNA (PMID 35504463)
- [[Biotin co-treated with Pantothenic Acid co-treated with INS protein co-treated with Dexamethasone co-treated with the compound co-treated with Rosiglitazone] results in increased susceptibility to bisphenol A] which results in decreased expression of DOK4 mRNA (PMID 35504463)
- [[Biotin co-treated with Pantothenic Acid co-treated with INS protein co-treated with Dexamethasone co-treated with the compound co-treated with Rosiglitazone] results in increased susceptibility to bisphenol A] which results in decreased expression of DPYD mRNA (PMID 35504463)
- [[Biotin co-treated with Pantothenic Acid co-treated with INS protein co-treated with Dexamethasone co-treated with the compound co-treated with Rosiglitazone] results in increased susceptibility to bisphenol A] which results in decreased expression of DSG2 mRNA (PMID 35504463)
- [[Biotin co-treated with Pantothenic Acid co-treated with INS protein co-treated with Dexamethasone co-treated with the compound co-treated with Rosiglitazone] results in increased susceptibility to bisphenol A] which results in decreased expression of DUSP6 mRNA (PMID 35504463)
- [[Biotin co-treated with Pantothenic Acid co-treated with INS protein co-treated with Dexamethasone co-treated with the compound co-treated with Rosiglitazone] results in increased susceptibility to bisphenol A] which results in decreased expression of EBF2 mRNA (PMID 35504463)
- [[Biotin co-treated with Pantothenic Acid co-treated with INS protein co-treated with Dexamethasone co-treated with the compound co-treated with Rosiglitazone] results in increased susceptibility to bisphenol A] which results in decreased expression of ECE1 mRNA (PMID 35504463)
- [[Biotin co-treated with Pantothenic Acid co-treated with INS protein co-treated with Dexamethasone co-treated with the compound co-treated with Rosiglitazone] results in increased susceptibility to bisphenol A] which results in decreased expression of EFNA5 mRNA (PMID 35504463)
- [[Biotin co-treated with Pantothenic Acid co-treated with INS protein co-treated with Dexamethasone co-treated with the compound co-treated with Rosiglitazone] results in increased susceptibility to bisphenol A] which results in decreased expression of ELOVL6 mRNA (PMID 35504463)
- [[Biotin co-treated with Pantothenic Acid co-treated with INS protein co-treated with Dexamethasone co-treated with the compound co-treated with Rosiglitazone] results in increased susceptibility to bisphenol A] which results in decreased expression of ENDOD1 mRNA (PMID 35504463)
- [[Biotin co-treated with Pantothenic Acid co-treated with INS protein co-treated with Dexamethasone co-treated with the compound co-treated with Rosiglitazone] results in increased susceptibility to bisphenol A] which affects the expression of ENPP2 mRNA (PMID 35504463)
- [[Biotin co-treated with Pantothenic Acid co-treated with INS protein co-treated with Dexamethasone co-treated with the compound co-treated with Rosiglitazone] results in increased susceptibility to bisphenol A] which results in decreased expression of EPB41L1 mRNA (PMID 35504463)
- [[Biotin co-treated with Pantothenic Acid co-treated with INS protein co-treated with Dexamethasone co-treated with the compound co-treated with Rosiglitazone] results in increased susceptibility to bisphenol A] which results in decreased expression of EPB41L3 mRNA (PMID 35504463)
- [[Biotin co-treated with Pantothenic Acid co-treated with INS protein co-treated with Dexamethasone co-treated with the compound co-treated with Rosiglitazone] results in increased susceptibility to bisphenol A] which results in decreased expression of EPB41L4A mRNA (PMID 35504463)
- [[Biotin co-treated with Pantothenic Acid co-treated with INS protein co-treated with Dexamethasone co-treated with the compound co-treated with Rosiglitazone] results in increased susceptibility to bisphenol A] which results in decreased expression of EPB41L5 mRNA (PMID 35504463)
- [[Biotin co-treated with Pantothenic Acid co-treated with INS protein co-treated with Dexamethasone co-treated with the compound co-treated with Rosiglitazone] results in increased susceptibility to bisphenol A] which results in decreased expression of EPHA2 mRNA (PMID 35504463)
- [[Biotin co-treated with Pantothenic Acid co-treated with INS protein co-treated with Dexamethasone co-treated with the compound co-treated with Rosiglitazone] results in increased susceptibility to bisphenol A] which results in decreased expression of EPHB2 mRNA (PMID 35504463)
- [[Biotin co-treated with Pantothenic Acid co-treated with INS protein co-treated with Dexamethasone co-treated with the compound co-treated with Rosiglitazone] results in increased susceptibility to bisphenol A] which results in decreased expression of ERMP1 mRNA (PMID 35504463)
- [[Biotin co-treated with Pantothenic Acid co-treated with INS protein co-treated with Dexamethasone co-treated with the compound co-treated with Rosiglitazone] results in increased susceptibility to bisphenol A] which results in decreased expression of ERN1 mRNA (PMID 35504463)
- [[Biotin co-treated with Pantothenic Acid co-treated with INS protein co-treated with Dexamethasone co-treated with the compound co-treated with Rosiglitazone] results in increased susceptibility to bisphenol A] which results in decreased expression of ERO1A mRNA (PMID 35504463)
- [[Biotin co-treated with Pantothenic Acid co-treated with INS protein co-treated with Dexamethasone co-treated with the compound co-treated with Rosiglitazone] results in increased susceptibility to bisphenol A] which results in decreased expression of ERRFI1 mRNA (PMID 35504463)
- [[Biotin co-treated with Pantothenic Acid co-treated with INS protein co-treated with Dexamethasone co-treated with the compound co-treated with Rosiglitazone] results in increased susceptibility to bisphenol A] which results in increased expression of F2R mRNA (PMID 35504463)
- [[Biotin co-treated with Pantothenic Acid co-treated with INS protein co-treated with Dexamethasone co-treated with the compound co-treated with Rosiglitazone] results in increased susceptibility to bisphenol A] which results in increased expression of FABP4 mRNA (PMID 35504463)
- [[Biotin co-treated with Pantothenic Acid co-treated with INS protein co-treated with Dexamethasone co-treated with the compound co-treated with Rosiglitazone] results in increased susceptibility to bisphenol A] which results in decreased expression of FAM117B mRNA (PMID 35504463)
- [[Biotin co-treated with Pantothenic Acid co-treated with INS protein co-treated with Dexamethasone co-treated with the compound co-treated with Rosiglitazone] results in increased susceptibility to bisphenol A] which results in decreased expression of FAM184A mRNA (PMID 35504463)
- [[Biotin co-treated with Pantothenic Acid co-treated with INS protein co-treated with Dexamethasone co-treated with the compound co-treated with Rosiglitazone] results in increased susceptibility to bisphenol A] which results in decreased expression of FAM20A mRNA (PMID 35504463)
- [[Biotin co-treated with Pantothenic Acid co-treated with INS protein co-treated with Dexamethasone co-treated with the compound co-treated with Rosiglitazone] results in increased susceptibility to bisphenol A] which results in decreased expression of FARP1 mRNA (PMID 35504463)
- [[Biotin co-treated with Pantothenic Acid co-treated with INS protein co-treated with Dexamethasone co-treated with the compound co-treated with Rosiglitazone] results in increased susceptibility to bisphenol A] which results in decreased expression of FBN2 mRNA (PMID 35504463)
- [[Biotin co-treated with Pantothenic Acid co-treated with INS protein co-treated with Dexamethasone co-treated with the compound co-treated with Rosiglitazone] results in increased susceptibility to bisphenol A] which results in decreased expression of FGD3 mRNA (PMID 35504463)
- [[Biotin co-treated with Pantothenic Acid co-treated with INS protein co-treated with Dexamethasone co-treated with the compound co-treated with Rosiglitazone] results in increased susceptibility to bisphenol A] which results in decreased expression of FGF11 mRNA (PMID 35504463)
- [[Biotin co-treated with Pantothenic Acid co-treated with INS protein co-treated with Dexamethasone co-treated with the compound co-treated with Rosiglitazone] results in increased susceptibility to bisphenol A] which results in decreased expression of FGFR4 mRNA (PMID 35504463)
- [[Biotin co-treated with Pantothenic Acid co-treated with INS protein co-treated with Dexamethasone co-treated with the compound co-treated with Rosiglitazone] results in increased susceptibility to bisphenol A] which results in decreased expression of FIBIN mRNA (PMID 35504463)
- [[Biotin co-treated with Pantothenic Acid co-treated with INS protein co-treated with Dexamethasone co-treated with the compound co-treated with Rosiglitazone] results in increased susceptibility to bisphenol A] which results in decreased expression of FNDC1 mRNA (PMID 35504463)
- [[Biotin co-treated with Pantothenic Acid co-treated with INS protein co-treated with Dexamethasone co-treated with the compound co-treated with Rosiglitazone] results in increased susceptibility to bisphenol A] which results in decreased expression of FRAS1 mRNA (PMID 35504463)
- [[Biotin co-treated with Pantothenic Acid co-treated with INS protein co-treated with Dexamethasone co-treated with the compound co-treated with Rosiglitazone] results in increased susceptibility to bisphenol A] which results in decreased expression of FRMD4A mRNA (PMID 35504463)
- [[Biotin co-treated with Pantothenic Acid co-treated with INS protein co-treated with Dexamethasone co-treated with the compound co-treated with Rosiglitazone] results in increased susceptibility to bisphenol A] which results in decreased expression of FRY mRNA (PMID 35504463)
- [[Biotin co-treated with Pantothenic Acid co-treated with INS protein co-treated with Dexamethasone co-treated with the compound co-treated with Rosiglitazone] results in increased susceptibility to bisphenol A] which results in decreased expression of FZD6 mRNA (PMID 35504463)
- [[Biotin co-treated with Pantothenic Acid co-treated with INS protein co-treated with Dexamethasone co-treated with the compound co-treated with Rosiglitazone] results in increased susceptibility to bisphenol A] which results in decreased expression of GALNT10 mRNA (PMID 35504463)
- [[Biotin co-treated with Pantothenic Acid co-treated with INS protein co-treated with Dexamethasone co-treated with the compound co-treated with Rosiglitazone] results in increased susceptibility to bisphenol A] which results in decreased expression of GAN mRNA (PMID 35504463)
- [[Biotin co-treated with Pantothenic Acid co-treated with INS protein co-treated with Dexamethasone co-treated with the compound co-treated with Rosiglitazone] results in increased susceptibility to bisphenol A] which results in decreased expression of GAPDHS mRNA (PMID 35504463)
- [[Biotin co-treated with Pantothenic Acid co-treated with INS protein co-treated with Dexamethasone co-treated with the compound co-treated with Rosiglitazone] results in increased susceptibility to bisphenol A] which results in decreased expression of GDF15 mRNA (PMID 35504463)
- [[Biotin co-treated with Pantothenic Acid co-treated with INS protein co-treated with Dexamethasone co-treated with the compound co-treated with Rosiglitazone] results in increased susceptibility to bisphenol A] which results in decreased expression of GFOD1 mRNA (PMID 35504463)
- [[Biotin co-treated with Pantothenic Acid co-treated with INS protein co-treated with Dexamethasone co-treated with the compound co-treated with Rosiglitazone] results in increased susceptibility to bisphenol A] which results in increased expression of GJA4 mRNA (PMID 35504463)
- [[Biotin co-treated with Pantothenic Acid co-treated with INS protein co-treated with Dexamethasone co-treated with the compound co-treated with Rosiglitazone] results in increased susceptibility to bisphenol A] which results in decreased expression of GJA5 mRNA (PMID 35504463)
- [[Biotin co-treated with Pantothenic Acid co-treated with INS protein co-treated with Dexamethasone co-treated with the compound co-treated with Rosiglitazone] results in increased susceptibility to bisphenol A] which results in decreased expression of GNAT2 mRNA (PMID 35504463)
- [[Biotin co-treated with Pantothenic Acid co-treated with INS protein co-treated with Dexamethasone co-treated with the compound co-treated with Rosiglitazone] results in increased susceptibility to bisphenol A] which results in increased expression of GPAM mRNA (PMID 35504463)
- [[Biotin co-treated with Pantothenic Acid co-treated with INS protein co-treated with Dexamethasone co-treated with the compound co-treated with Rosiglitazone] results in increased susceptibility to bisphenol A] which results in decreased expression of GPATCH2L mRNA (PMID 35504463)
- [[Biotin co-treated with Pantothenic Acid co-treated with INS protein co-treated with Dexamethasone co-treated with the compound co-treated with Rosiglitazone] results in increased susceptibility to bisphenol A] which results in increased expression of GPD1 mRNA (PMID 35504463)
- [[Biotin co-treated with Pantothenic Acid co-treated with INS protein co-treated with Dexamethasone co-treated with the compound co-treated with Rosiglitazone] results in increased susceptibility to bisphenol A] which results in decreased expression of GPM6A mRNA (PMID 35504463)
- [[Biotin co-treated with Pantothenic Acid co-treated with INS protein co-treated with Dexamethasone co-treated with the compound co-treated with Rosiglitazone] results in increased susceptibility to bisphenol A] which results in decreased expression of GPR137B mRNA (PMID 35504463)
- [[Biotin co-treated with Pantothenic Acid co-treated with INS protein co-treated with Dexamethasone co-treated with the compound co-treated with Rosiglitazone] results in increased susceptibility to bisphenol A] which results in decreased expression of GPRC5B mRNA (PMID 35504463)
- [[Biotin co-treated with Pantothenic Acid co-treated with INS protein co-treated with Dexamethasone co-treated with the compound co-treated with Rosiglitazone] results in increased susceptibility to bisphenol A] which results in decreased expression of GPSM1 mRNA (PMID 35504463)
- [[Biotin co-treated with Pantothenic Acid co-treated with INS protein co-treated with Dexamethasone co-treated with the compound co-treated with Rosiglitazone] results in increased susceptibility to bisphenol A] which results in decreased expression of GSDME mRNA (PMID 35504463)
- [[Biotin co-treated with Pantothenic Acid co-treated with INS protein co-treated with Dexamethasone co-treated with the compound co-treated with Rosiglitazone] results in increased susceptibility to bisphenol A] which results in decreased expression of GTF2E1 mRNA (PMID 35504463)
- [[Biotin co-treated with Pantothenic Acid co-treated with INS protein co-treated with Dexamethasone co-treated with the compound co-treated with Rosiglitazone] results in increased susceptibility to bisphenol A] which results in decreased expression of GTF3C4 mRNA (PMID 35504463)
- [[Biotin co-treated with Pantothenic Acid co-treated with INS protein co-treated with Dexamethasone co-treated with the compound co-treated with Rosiglitazone] results in increased susceptibility to bisphenol A] which results in decreased expression of GUCY1B3 mRNA (PMID 35504463)
- [[Biotin co-treated with Pantothenic Acid co-treated with INS protein co-treated with Dexamethasone co-treated with the compound co-treated with Rosiglitazone] results in increased susceptibility to bisphenol A] which results in decreased expression of H6PD mRNA (PMID 35504463)
- [[Biotin co-treated with Pantothenic Acid co-treated with INS protein co-treated with Dexamethasone co-treated with the compound co-treated with Rosiglitazone] results in increased susceptibility to bisphenol A] which results in decreased expression of HBEGF mRNA (PMID 35504463)
- [[Biotin co-treated with Pantothenic Acid co-treated with INS protein co-treated with Dexamethasone co-treated with the compound co-treated with Rosiglitazone] results in increased susceptibility to bisphenol A] which results in decreased expression of HCN2 mRNA (PMID 35504463)
- [[Biotin co-treated with Pantothenic Acid co-treated with INS protein co-treated with Dexamethasone co-treated with the compound co-treated with Rosiglitazone] results in increased susceptibility to bisphenol A] which results in decreased expression of HEG1 mRNA (PMID 35504463)
- [[Biotin co-treated with Pantothenic Acid co-treated with INS protein co-treated with Dexamethasone co-treated with the compound co-treated with Rosiglitazone] results in increased susceptibility to bisphenol A] which results in decreased expression of HELZ mRNA (PMID 35504463)
- [[Biotin co-treated with Pantothenic Acid co-treated with INS protein co-treated with Dexamethasone co-treated with the compound co-treated with Rosiglitazone] results in increased susceptibility to bisphenol A] which results in increased expression of HIF3A mRNA (PMID 35504463)
- [[Biotin co-treated with Pantothenic Acid co-treated with INS protein co-treated with Dexamethasone co-treated with the compound co-treated with Rosiglitazone] results in increased susceptibility to bisphenol A] which results in decreased expression of HIPK2 mRNA (PMID 35504463)
- [[Biotin co-treated with Pantothenic Acid co-treated with INS protein co-treated with Dexamethasone co-treated with the compound co-treated with Rosiglitazone] results in increased susceptibility to bisphenol A] which results in decreased expression of HMBOX1 mRNA (PMID 35504463)
- [[Biotin co-treated with Pantothenic Acid co-treated with INS protein co-treated with Dexamethasone co-treated with the compound co-treated with Rosiglitazone] results in increased susceptibility to bisphenol A] which results in decreased expression of HMCN1 mRNA (PMID 35504463)
- [[Biotin co-treated with Pantothenic Acid co-treated with INS protein co-treated with Dexamethasone co-treated with the compound co-treated with Rosiglitazone] results in increased susceptibility to bisphenol A] which results in decreased expression of HNF4G mRNA (PMID 35504463)
- [[Biotin co-treated with Pantothenic Acid co-treated with INS protein co-treated with Dexamethasone co-treated with the compound co-treated with Rosiglitazone] results in increased susceptibility to bisphenol A] which results in decreased expression of HOOK3 mRNA (PMID 35504463)
- [[Biotin co-treated with Pantothenic Acid co-treated with INS protein co-treated with Dexamethasone co-treated with the compound co-treated with Rosiglitazone] results in increased susceptibility to bisphenol A] which results in increased expression of HSD11B2 mRNA (PMID 35504463)
- [[Biotin co-treated with Pantothenic Acid co-treated with INS protein co-treated with Dexamethasone co-treated with the compound co-treated with Rosiglitazone] results in increased susceptibility to bisphenol A] which results in decreased expression of HSPG2 mRNA (PMID 35504463)
- [[Biotin co-treated with Pantothenic Acid co-treated with INS protein co-treated with Dexamethasone co-treated with the compound co-treated with Rosiglitazone] results in increased susceptibility to bisphenol A] which results in decreased expression of HYCC2 mRNA (PMID 35504463)
- [[Biotin co-treated with Pantothenic Acid co-treated with INS protein co-treated with Dexamethasone co-treated with the compound co-treated with Rosiglitazone] results in increased susceptibility to bisphenol A] which results in decreased expression of IDH1 mRNA (PMID 35504463)
- [[Biotin co-treated with Pantothenic Acid co-treated with INS protein co-treated with Dexamethasone co-treated with the compound co-treated with Rosiglitazone] results in increased susceptibility to bisphenol A] which results in decreased expression of IER3 mRNA (PMID 35504463)
- [[Biotin co-treated with Pantothenic Acid co-treated with INS protein co-treated with Dexamethasone co-treated with the compound co-treated with Rosiglitazone] results in increased susceptibility to bisphenol A] which results in decreased expression of IGDCC4 mRNA (PMID 35504463)

Compound: 1-Methyl-3-isobutylxanthine (MeSH D015056)
